Pathway figure: Artonin F Induces the Ubiquitin-Proteasomal Degradation of c-Met and Decreases Akt-mTOR Signaling
Paper: Artonin F Induces the Ubiquitin-Proteasomal Degradation of c-Met and Decreases Akt-mTOR Signaling. Rapeepun Soonnarong, et al. Pharmaceuticals (Basel). 2022 May;15(5):633. PMC9145792, F9
Possible Homo sapiens genes, matched automatically to the figure's text: MTOR, BAX, HGF, USP8

Caption: Schematic diagram of artonin F, which has a potential ability to induce apoptosis in human lung cancer cells and specifically triggers the ubiquitin-proteasome degradation of c-Met by inhibiting the activity of USP8 and at the catalytic residues of palmitoylating enzymes, this compound acts as a competitive inhibitor. The mechanism of action of artonin F is relatively specific through PI3K/Akt/mTOR signaling pathway.
